YSP3 (SGD:S000005529)
GO-CAM causal activity model. Organism: Saccharomyces cerevisiae S288C.

Annotated activities:
- YSP3 acts in protein catabolic process in the vacuole [PMID 12455710]
- YSP3 has serine-type endopeptidase activity [PMID 12455710]
Other statements:
- YSP3 (located in endoplasmic reticulum) [PMID 26928762]
- YSP3 (located in fungal-type vacuole lumen) [PMID 17651441]